Automatic matches of the figure's words to Homo sapiens gene names (unchecked): CPS1, ASS1, ASL

Caption: Metabolic reprogramming in the tumor microenvironment. Metabolic reprogramming in the TME is a hallmark of cancer biology, where cancer cells and surrounding cells undergo significant metabolic changes to support tumor growth and survival. This process involves the redirection of nutrients and metabolic pathways to fuel the energy-demanding processes of cancer cells. (A) Schematic representation of glycolytic metabolic pathway. (B) Schematic representation of change of fatty acid oxidation. (C) Schematic representation of change of amino acid metabolism
Paper: Extracellular vesicles in tumor immunity: mechanisms and novel insights. Liwen Kuang, et al. Mol Cancer. 2025;24(NA). PMC11829561, F4
Pathway figure: Metabolic reprogramming in the tumor microenvironment
